EC 1.3.8.10: cyclohex-1-ene-1-carbonyl-CoA dehydrogenase

Reaction catalysed:
- cyclohex-1-ene-1-carbonyl-CoA + oxidized [electron-transfer flavoprotein] + H(+) = cyclohexa-1,5-diene-1-carbonyl-CoA + reduced [electron-transfer flavoprotein]
Comments:
- The enzyme, characterized from the strict anaerobic bacterium Syntrophus aciditrophicus, is involved in production of cyclohexane-1-carboxylate, a by-product produced by that organism during fermentation of benzoate and crotonate to acetate.
Class: Oxidoreductases (EC 1.-.-.-) > Acting on the CH-CH group of donors (EC 1.3.-.-) > With a flavin as acceptor (EC 1.3.8.-)
Rhea reactions: cyclohex-1-ene-1-carbonyl-CoA + oxidized [electron-transfer flavoprotein] + H(+) = cyclohexa-1,5-diene-1-carbonyl-CoA + reduced [electron-transfer flavoprotein] (RHEA:12993)
Cofactors recorded on its proteins: FAD (2)

Swiss-Prot proteins (2 in 2 organisms):
- Geobacter metallireducens (strain ATCC 53774 / DSM 7210 / GS-15): Gmet_3306 (Q39QF5)
- Syntrophus aciditrophicus (strain SB): SYNAS_02220 (Q2LQN9)
